Organism: Rhodobacter capsulatus (strain ATCC BAA-309 / NBRC 16581 / SB1003)

Member: Bifunctional protein FolD, gene folD (RCAP_rcc02135), UniProt O68031, EC 1.5.1.5, 3.5.4.9
  (6R)-5,10-methylene-5,6,7,8-tetrahydrofolate + NADP(+) = (6R)-5,10-methenyltetrahydrofolate + NADPH [RHEA:22812]
  (6R)-5,10-methenyltetrahydrofolate + H2O = (6R)-10-formyltetrahydrofolate + H(+) [RHEA:23700]
  Evidence for the pathway: by sequence model

Pathway: tetrahydrofolate interconversion (one-carbon metabolism) in Rhodobacter capsulatus (strain ATCC BAA-309 / NBRC 16581 / SB1003).
